Target: PSME3IP1
Organism: Homo sapiens
Identifier: Q9GZU8
Protein name: PSME3-interacting protein

Regulation collected from pathway and interaction resources:
AR (Androgen receptor) regulates transcription of PSME3IP1 [HTRIdb; PMID 20610535]
Binding partners, no direction known: PSMA1 [HINT, IntAct; PMID 33961781, 35271311]

Intercellular roles and location: intracellular